Causal activity model. Organism: Danio rerio.

1. calcium channel activity, enabled by ryr1a [evidence: GO_REF:0000043]
   part of: smoothened signaling pathway (part of skeletal muscle fiber development) [PMID 29754802]
2. calcium channel activity, enabled by ryr3 [evidence: GO_REF:0000043]
   part of: smoothened signaling pathway (part of skeletal muscle fiber development) [PMID 29754802]
3. calcium channel activity, enabled by ryr1b [evidence: GO_REF:0000043]
   part of: smoothened signaling pathway (part of skeletal muscle fiber development) [PMID 29754802]
4. calcium channel activity, enabled by ryr2a [author statement supported by traceable reference: PMID 29754802]
   part of: smoothened signaling pathway (part of neural tube patterning) [PMID 29754802]
5. calcium channel activity, enabled by ryr3 [evidence: GO_REF:0000043]
   part of: smoothened signaling pathway (part of neural tube patterning) [PMID 29754802]
6. calcium channel activity, enabled by ryr3 [evidence: GO_REF:0000043]
   part of: smoothened signaling pathway (part of dorsal root ganglion development) [PMID 29754802]
7. calcium channel activity, enabled by ryr3 [evidence: GO_REF:0000043]
   part of: smoothened signaling pathway (part of enteric nervous system development) [PMID 29754802]
8. calcium channel activity, enabled by ryr1a [evidence: GO_REF:0000043]
   part of: smoothened signaling pathway (part of dorsal root ganglion development) [PMID 29754802]
9. calcium channel activity, enabled by ryr1a [evidence: GO_REF:0000043]
   part of: smoothened signaling pathway (part of enteric nervous system development) [PMID 29754802]
10. calcium channel activity, enabled by ryr1a [evidence: GO_REF:0000043]
   part of: smoothened signaling pathway (part of neural tube patterning) [PMID 29754802]

Gene products: ryr1a, ryr1b, ryr2a, ryr3

Model: ZDB-PUB-180515-2 intracellular calcium in ssh signaling